hydroxycarboxylate dehydrogenase A
KEGG ortholog K08317
Symbol: hcxA
EC: 1.1.1.-

Functional classification:
  KEGG Orthology (KO) > Not Included in Pathway or Brite > Unclassified: metabolism > Enzymes with EC numbers

Genes in model organisms:
  Escherichia coli K-12 MG1655: hcxA

Cross-references:
  COG: COG0371

References:
  Sevin DC et al. Nontargeted in vitro metabolomics for high-throughput identification of novel enzymes in Escherichia coli. Nat Methods 14:187-194 (2017) doi:10.1038/nmeth.4103
